N(alpha)-acyl-L-glutamine aminoacylase
Rhea reaction RHEA:59984

Enzyme classification: EC 3.5.1.133, N(alpha)-acyl-L-glutamine aminoacylase
Equation: an N(2)-acyl-L-glutamine + H2O = a carboxylate + L-glutamine
Left side:
- an N(2)-acyl-L-glutamine [N2-acyl-L-glutaminate]: CHEBI:87584; formula C6H8N2O4R, charge -1; SMILES *C(=O)N[C@@H](CCC(N)=O)C(=O)[O-]
- H2O [water]: CHEBI:15377; formula H2O, charge 0; SMILES O
Right side:
- a carboxylate [carboxylic acid anion]: CHEBI:29067; formula CO2R, charge -1; SMILES [1*]C(=O)[O-]
- L-glutamine [L-glutamine zwitterion]: CHEBI:58359; formula C5H10N2O3, charge 0; SMILES NC(=O)CC[C@H]([NH3+])C(=O)[O-]
Reaction SMILES (left to right): *C(=O)N[C@@H](CCC(N)=O)C(=O)[O-].[H]O[H]>>[1*]C(=O)[O-].NC(=O)CC[C@H]([NH3+])C(=O)[O-]
Status: approved, chemically balanced.
Cross-references: MetaCyc RXN-19541; KEGG R12478
General form of 2 reaction(s):
- N(2)-(3-hydroxy-3-methylhexanoyl)-L-glutaminate + H2O = 3-hydroxy-3-methylhexanoate + L-glutamine (RHEA:60036)
- N(2)-[(2E)-3-methylhex-2-enoyl]-L-glutaminate + H2O = (2E)-3-methylhex-2-enoate + L-glutamine (RHEA:60040)

Enzymes curated in Swiss-Prot (1 proteins, 1 organisms):
- Corynebacterium striatum: agaA, N(alpha)-acyl-glutamine aminoacylase (Q8GGD4; experimental; PMID:12468539, PMID:17193210, PMID:18492161)

Literature: PMID:17193210, PMID:12468539, PMID:18492161
